# Dolichyl-diphosphooligosaccharide--protein glycosyltransferase subunit DAD1 (gene DAD1, UniProt P61803, HMDBP03268, locus 14q11.2); also called DAD-1, Defender against cell death 1, Oligosaccharyl transferase subunit DAD1

Organism: Homo sapiens
Type: enzyme
Location: Membrane; Multi-pass membrane protein (Potential)
General function: Involved in dolichyl-diphosphooligosaccharide-protein g
Specific function: Essential subunit of the N-oligosaccharyl transferase (OST) complex which catalyzes the transfer of a high mannose oligosaccharide from a lipid-linked oligosaccharide donor to an asparagine residue within an Asn-X-Ser/Thr consensus motif in nascent polypeptide chains. N-glycosylation occurs cotranslationally and the complex associates with the Sec61 complex at the channel-forming translocon complex that mediates protein translocation across the endoplasmic reticulum (ER). Loss of the DAD1 protein triggers apoptosis (By similarity).
Domains: DAD (PF02109)

## Reactions
Dolichyl diphosphooligosaccharide + [protein]-L-asparagine = Dolichyl diphosphate + a glycoprotein with the oligosaccharide chain attached by N-beta-D-glycosyl linkage to a protein L-asparagine (experimental data)

## Associated metabolites
Dolichyl diphosphate; L-Asparagine

## Pathways
N-Glycan biosynthesis (map00510); protein glycosylation; Protein processing in endoplasmic reticulum (map04141)

## Gene Ontology
Biological process: protein N-linked glycosylation via asparagine; negative regulation of apoptotic process; apoptotic process; post-translational protein modification; response to nutrient; response to drug; blastocyst development
Cellular component: oligosaccharyltransferase complex; integral to membrane
Molecular function: transferase activity, transferring glycosyl groups

## References
PMID 15489334, PMID 12665801, PMID 8413235